Reaction: trans-2-methyl-5-isopropylhexa-2,5-dienoyl-CoA hydro-lyase
KEGG reaction R06412

## Equation
trans-2-Methyl-5-isopropylhexa-2,5-dienoyl-CoA + H2O <=> 3-Hydroxy-2,6-dimethyl-5-methylene-heptanoyl-CoA

## Compounds
  H2O (C00001, H2O)
  trans-2-Methyl-5-isopropylhexa-2,5-dienoyl-CoA (C11945, C31H50N7O17P3S)
  3-Hydroxy-2,6-dimethyl-5-methylene-heptanoyl-CoA (C11947, C31H52N7O18P3S)

## Substrate-product pairs
  trans-2-Methyl-5-isopropylhexa-2,5-dienoyl-CoA / 3-Hydroxy-2,6-dimethyl-5-methylene-heptanoyl-CoA (RC01217)

## Pathways
  Pinene, camphor and geraniol degradation (map00907)

## Enzymes
  enoyl-CoA hydratase (EC 4.2.1.17)

## Orthologs
  enoyl-CoA hydratase (paaF, echA, K01692): Arabidopsis ECHIA; E. coli paaF
  3-hydroxyacyl-CoA dehydrogenase / enoyl-CoA hydratase / 3-hydroxybutyryl-CoA epimerase (fadJ, K01782): E. coli fadJ
  3-hydroxyacyl-CoA dehydrogenase / enoyl-CoA hydratase / 3-hydroxybutyryl-CoA epimerase / enoyl-CoA isomerase (fadB, K01825): E. coli fadB

## Comment
  unclear reaction
